Pathway figure: Characterization of a broadly specific cadaverine N-hydroxylase involved in desferrioxamine B biosynthesis in Streptomyces sviceus
Paper: Characterization of a broadly specific cadaverine N-hydroxylase involved in desferrioxamine B biosynthesis in Streptomyces sviceus. Lesley-Ann Giddings, et al. PLoS One. 2021;16(3):e0248385. PMC8009421, F1

Caption: Organization of the biosynthetic gene cluster in S. sviceus and proposed enzymatic steps involved in the synthesis of desferrioxamine B. Genes encoding the four desferrioxamine biosynthetic enzymes are in black (desA, desB, desC, and desD) and genes involved in ferrioxamine uptake and utilization are in grey (desE and desF).
